Pathway: Chemical carcinogenesis - DNA adducts - Homo sapiens (human)
KEGG pathway hsa05204
Organism: Homo sapiens (human) (Eukaryotes > Animals > Mammals > Primates)
Class: Human Diseases > Cancer: overview

It has been estimated that exposure to environmental chemical carcinogens may contribute significantly to the causation of a sizable fraction, perhaps a majority, of human cancers. Human carcinogens act through a variety of genotoxic and non-genotoxic mechanisms. Genotoxic carcinogens can attack biological macromolecules such as DNA and RNA either directly or indirectly through metabolism, resulting in the formation of adducts with these macromolecules. If DNA adducts escape cellular repair mechanisms and persist, they may lead to miscoding, resulting in permanent mutations. Mutations cause an undefined number of cell changes, translated into aberrant protein expression and in changes in cell cycle control.

Genes:
- NAT2 (10): N-acetyltransferase 2 [K00622; EC 2.3.1.5]
- CYP3A7-CYP3A51P (100861540): CYP3A7-CYP3A51P readthrough [K17691; EC 1.14.14.1]
- UGT2B11 (10720): UDP glucuronosyltransferase family 2 member B11 [K00699; EC 2.4.1.17]
- UGT2A1 (10941): UDP glucuronosyltransferase family 2 member A1 complex locus [K00699; EC 2.4.1.17]
- GSTO2 (119391): glutathione S-transferase omega 2 [K00799; EC 2.5.1.18]
- CYP1A1 (1543): cytochrome P450 family 1 subfamily A member 1 [K07408; EC 1.14.14.1]
- CYP1A2 (1544): cytochrome P450 family 1 subfamily A member 2 [K07409; EC 1.14.14.1]
- CYP1B1 (1545): cytochrome P450 family 1 subfamily B member 1 [K07410; EC 1.14.14.1]
- CYP2A6 (1548): cytochrome P450 family 2 subfamily A member 6 [K17683; EC 1.14.14.-]
- CYP2A7 (1549): cytochrome P450 family 2 subfamily A member 7 [K17683; EC 1.14.14.-]
- CYP3A7 (1551): cytochrome P450 family 3 subfamily A member 7 [K07424, K17691; EC 1.14.14.1, 1.14.14.1]
- CYP2A13 (1553): cytochrome P450 family 2 subfamily A member 13 [K17685; EC 1.14.14.1]
- CYP2C19 (1557): cytochrome P450 family 2 subfamily C member 19 [K07413, K17721; EC 1.14.14.1, 1.14.14.51, 1.14.14.52, 1.14.14.53, 1.14.14.75, 1.14.14.-]
- CYP2C8 (1558): cytochrome P450 family 2 subfamily C member 8 [K07413, K17718; EC 1.14.14.1, 1.14.14.1]
- CYP2C9 (1559): cytochrome P450 family 2 subfamily C member 9 [K07413, K17719; EC 1.14.14.1, 1.14.14.51, 1.14.14.52, 1.14.14.53, 1.14.14.-]
- CYP2C18 (1562): cytochrome P450 family 2 subfamily C member 18 [K07413, K17720; EC 1.14.14.1, 1.14.14.1]
- CYP2E1 (1571): cytochrome P450 family 2 subfamily E member 1 [K07415; EC 1.14.14.-]
- CYP3A4 (1576): cytochrome P450 family 3 subfamily A member 4 [K07424, K17689; EC 1.14.14.1, 1.14.13.32, 1.14.14.55, 1.14.14.56, 1.14.14.57, 1.14.14.73, 1.14.14.-]
- CYP3A5 (1577): cytochrome P450 family 3 subfamily A member 5 [K07424, K17690; EC 1.14.14.1, 1.14.14.1]
- AKR1C2 (1646): aldo-keto reductase family 1 member C2 [K00089; EC 1.1.1.213, 1.1.1.357]
- EPHX1 (2052): epoxide hydrolase 1 [K01253; EC 3.3.2.9]
- GSTA5 (221357): glutathione S-transferase alpha 5 [K00799; EC 2.5.1.18]
- GSTT4 (25774): glutathione S-transferase theta 4 [K00799; EC 2.5.1.18]
- HPGDS (27306): hematopoietic prostaglandin D synthase [K04097; EC 5.3.99.2, 2.5.1.18]
- GSTA1 (2938): glutathione S-transferase alpha 1 [K00799; EC 2.5.1.18]
- GSTA2 (2939): glutathione S-transferase alpha 2 [K00799; EC 2.5.1.18]
- GSTA3 (2940): glutathione S-transferase alpha 3 [K00799; EC 2.5.1.18]
- GSTA4 (2941): glutathione S-transferase alpha 4 [K00799; EC 2.5.1.18]
- GSTM1 (2944): glutathione S-transferase mu 1 [K00799; EC 2.5.1.18]
- GSTM2 (2946): glutathione S-transferase mu 2 [K00799; EC 2.5.1.18]
- GSTM3 (2947): glutathione S-transferase mu 3 [K00799; EC 2.5.1.18]
- GSTM4 (2948): glutathione S-transferase mu 4 [K00799; EC 2.5.1.18]
- GSTM5 (2949): glutathione S-transferase mu 5 [K00799; EC 2.5.1.18]
- GSTP1 (2950): glutathione S-transferase pi 1 [K00799, K23790; EC 2.5.1.18, 2.5.1.18]
- GSTT1 (2952): glutathione S-transferase theta 1 [K00799; EC 2.5.1.18]
- GSTT2 (2953): glutathione S-transferase theta 2 (gene/pseudogene) [K00799; EC 2.5.1.18]
- HSD11B1 (3290): hydroxysteroid 11-beta dehydrogenase 1 [K15680; EC 1.1.1.146]
- GSTK1 (373156): glutathione S-transferase kappa 1 [K13299; EC 2.5.1.18]
- HSD11B1L (374875): hydroxysteroid 11-beta dehydrogenase 1 like [K15680; EC 1.1.1.146]
- MGST1 (4257): microsomal glutathione S-transferase 1 [K00799; EC 2.5.1.18]
- MGST2 (4258): microsomal glutathione S-transferase 2 [K00799; EC 2.5.1.18]
- MGST3 (4259): microsomal glutathione S-transferase 3 [K00799; EC 2.5.1.18]
- SULT1A4 (445329): sulfotransferase family 1A member 4 [K01014; EC 2.8.2.1]
- UGT2B28 (54490): UDP glucuronosyltransferase family 2 member B28 [K00699; EC 2.4.1.17]
- UGT1A10 (54575): UDP glucuronosyltransferase family 1 member A10 [K00699; EC 2.4.1.17]
- UGT1A8 (54576): UDP glucuronosyltransferase family 1 member A8 [K00699; EC 2.4.1.17]
- UGT1A7 (54577): UDP glucuronosyltransferase family 1 member A7 [K00699; EC 2.4.1.17]
- UGT1A6 (54578): UDP glucuronosyltransferase family 1 member A6 [K00699; EC 2.4.1.17]
- UGT1A5 (54579): UDP glucuronosyltransferase family 1 member A5 [K00699; EC 2.4.1.17]
- UGT1A9 (54600): UDP glucuronosyltransferase family 1 member A9 [K00699; EC 2.4.1.17]
- UGT1A4 (54657): UDP glucuronosyltransferase family 1 member A4 [K00699; EC 2.4.1.17]
- UGT1A1 (54658): UDP glucuronosyltransferase family 1 member A1 [K00699; EC 2.4.1.17]
- UGT1A3 (54659): UDP glucuronosyltransferase family 1 member A3 [K00699; EC 2.4.1.17]
- PTGS2 (5743): prostaglandin-endoperoxide synthase 2 [K11987; EC 1.14.99.1]
- UGT2A2 (574537): UDP glucuronosyltransferase family 2 member A2 [K00699; EC 2.4.1.17]
- CYP3A43 (64816): cytochrome P450 family 3 subfamily A member 43 [K07424, K17692; EC 1.14.14.1, 1.14.14.1]
- GSTT2B (653689): glutathione S-transferase theta 2B [K00799; EC 2.5.1.18]
- SULT1A2 (6799): sulfotransferase family 1A member 2 [K01014; EC 2.8.2.1]
- SULT1A1 (6817): sulfotransferase family 1A member 1 [K01014; EC 2.8.2.1]
- SULT1A3 (6818): sulfotransferase family 1A member 3 [K01014; EC 2.8.2.1]
- SULT2A1 (6822): sulfotransferase family 2A member 1 [K11822; EC 2.8.2.14]
- UGT2B4 (7363): UDP glucuronosyltransferase family 2 member B4 [K00699; EC 2.4.1.17]
- UGT2B7 (7364): UDP glucuronosyltransferase family 2 member B7 [K00699; EC 2.4.1.17]
- UGT2B10 (7365): UDP glucuronosyltransferase family 2 member B10 [K00699; EC 2.4.1.17]
- UGT2B15 (7366): UDP glucuronosyltransferase family 2 member B15 [K00699; EC 2.4.1.17]
- UGT2B17 (7367): UDP glucuronosyltransferase family 2 member B17 [K00699; EC 2.4.1.17]
- UGT2A3 (79799): UDP glucuronosyltransferase family 2 member A3 [K00699; EC 2.4.1.17]
- CBR1 (873): carbonyl reductase 1 [K00079; EC 1.1.1.184, 1.1.1.189, 1.1.1.197]
- NAT1 (9): N-acetyltransferase 1 [K00622; EC 2.3.1.5]
- GSTO1 (9446): glutathione S-transferase omega 1 [K00799; EC 2.5.1.18]

Compounds on the reference map, across all species:
Hydrogen peroxide; Naphthalene-1,2-diol; N-Acetoxy-4-aminobiphenyl; N-Hydroxy-4-aminobiphenyl; Chromium; Ethylene; Ethylene oxide; 1,2-Dichloroethane; Chloroacetaldehyde; Vinyl chloride; Aflatoxin B1; Melphalan; Benzo[a]pyrene; Thiotepa; 4-Aminobiphenyl; 9-Hydroxybenzo[a]pyrene; N-Nitrosodimethylamine; 1,2-Naphthoquinone; Benzo[a]pyrene-9,10-oxide; Benzo[a]pyrene-7,8-oxide; Benzo[a]pyrene-4,5-oxide; Benzo[a]pyrene-7,8-dihydrodiol; Benzo[a]pyrene-7,8-dihydrodiol-9,10-oxide; 9-Hydroxybenzo[a]pyrene-4,5-oxide; 4,5-Dihydro-4-hydroxy-5-S-glutathionyl-benzo[a]pyrene; 7,8-Dihydro-7-hydroxy-8-S-glutathionyl-benzo[a]pyrene; Glutathione episulfonium ion; 2-Amino-1-methyl-6-phenylimidazo[4,5-b]pyridine; 4-(N-Nitrosomethylamino)-1-(3-pyridyl)-1-butanone; Hydroxyl radical; Sulfur mustard; 2-Amino-3-methylimidazo[4,5-f]quinoline; MeIQx; 7,12-Dimethylbenz[a]anthracene; 1a,11b-Dihydro-4,9-dimethylbenz[a]anthra[3,4-b]oxirene; trans-3,4-Dihydro-3,4-dihydroxy-7,12-dimethylbenz[a]anthracene; Sudan I; (1aalpha,2beta,3alpha,11calpha)-1a,2,3,11c-Tetrahydro-6,11-dimethylbenzo[6,7]phenanthro[3,4-b]oxirene-2,3-diol; 7-Hydroxymethyl-12-methylbenz[a]anthracene; 7-Hydroxymethyl-12-methylbenz[a]anthracene sulfate; 4-[(Hydroxymethyl)nitrosoamino]-1-(3-pyridinyl)-1-butanone; 4-(Nitrosoamino)-1-(3-pyridinyl)-1-butanone; 4-Hydroxy-1-(3-pyridinyl)-1-butanone; 4-Hydroxy-4-(methylnitrosoamino)-1-(3-pyridinyl)-1-butanone; 4-Oxo-1-(3-pyridyl)-1-butanone; N-Nitrosomethanamine; 3-Succinoylpyridine; 4-(Methylnitrosamino)-1-(3-pyridyl)-1-butanol; 1-(Methylnitrosoamino)-4-(3-pyridinyl)-1,4-butanediol; 5-(3-Pyridyl)-2-hydroxytetrahydrofuran; gamma-Hydroxy-3-pyridinebutanoate; alpha-[3-[(Hydroxymethyl)nitrosoamino]propyl]-3-pyridinemethanol; alpha-[3-(Nitrosoamino)propyl]-3-pyridinemethanol; 1-(3-Pyridinyl)-1,4-butanediol; Aflatoxin B1-exo-8,9-epoxide; 4-(Methylnitrosamino)-1-(1-oxido-3-pyridinyl)-1-butanone; 4-(Methylnitrosamino)-1-(3-pyridyl-N-oxide)-1-butanol; 4-(Methylnitrosamino)-1-(3-pyridyl)-1-butanol glucuronide; NNAL-N-glucuronide; 1-Phenylazo-2,6-dihydroxynaphthalene; 1-(4-Hydroxyphenylazo)-2-naphthol; 1-(4-Hydroxyphenylazo)-naphthalene-2,6-diol; 1-(3,4-Dihydroxyphenylazo)-2-naphthol; Benzenediazonium; 4-Acetylaminobiphenyl; 2-Hydroxyamino-1-methyl-6-phenylimidazo[4,5-b]pyridine; 2-Acetoxyamino-1-methyl-6-phenylimidazo[4,5-b]pyridine; N-Sulfonyloxy-PhIP; N-Hydroxy-IQ; N-Acetoxy-IQ; N-Hydroxy-MeIQx; N-Acetoxy-MeIQx; alpha-Hydroxy-NDMA; Methyldiazonium ion; Chloroethylene oxide; S-(2-Chloroethyl)glutathione; 1,2-Dichloroethanol; Methyldiazohydroxide

Network elements:
- 4-ABP to DNA adducts (N01369): 4-ABP -- CYP1A2 >> NAT1 -> N-OAc-ABP == DNA
- PhIP to DNA adducts (N01370): PhIP -- CYP1A2 >> NAT2 -> N-OAc-PhIP == DNA
- PhIP to DNA adducts (N01371): PhIP -- CYP1A2 >> SULT1A -> N-sulfonyloxy-PhIP == DNA
- IQ to DNA adducts (N01372): IQ -- CYP1A2 >> (NAT1,NAT2) -> N-Acetoxy-IQ == DNA
- MeIQx to DNA adducts (N01373): MeIQx -- CYP1A2 >> NAT2 -> N-Acetoxy-MeIQx == DNA
- BaP to DNA adducts (N01374): BaP -- (CYP1A1,CYP1B1) >> EPHX1 >> (CYP1A1,CYP1B1) -> BPDE == DNA
- DMBA to DNA adducts (N01375): DMBA -- CYP1A1 >> EPHX1 >> CYP1A1 -> DMBADE == DNA
- Melphalan to DNA adducts/cross-links (N01376): Melphalan == DNA
- Thiotepa to DNA adducts/cross-links (N01377): Thiotepa == DNA
- AFB1 to DNA adducts (N01378): AFB1 -- (CYP3A4,CYP1A2) -> AFB1-exo-8,9-epoxide == DNA
- NNK to DNA adducts (N01379): NNK -- (CYP2A6,CYP2A13) -> C19563 -> C19564 == DNA
- NNK to DNA adducts (N01380): NNK -- (CYP2A6,CYP2A13) -> C19566 -> C19568 -> C20302 == DNA
- NNK to DNA adducts (N01381): NNK -- (AKR1C2,CBR1,HSD11B1) >> (CYP2A6,CYP2A13) -> C19577 -> C19568 -> C20302 == DNA
- NNK to DNA adducts (N01382): NNK -- (AKR1C2,CBR1,HSD11B1) >> (CYP2A6,CYP2A13) -> C19580 -> C19581 == DNA
- NDMA to DNA adducts (N01383): NMDA -- CYP2E1 -> C20301 -> C20302 == DNA
- EO to DNA adducts (N01384): EO == DNA
- VC to DNA adducts (N01385): VC -- CYP2E1 -> CEO == DNA
- DCE to DNA adducts (N01386): DCE -- GST -> C20304 -> C14874 == DNA
- SM to DNA adducts/cross-links (N01387): SM == DNA

Related pathways:
- Metabolism of xenobiotics by cytochrome P450; Colorectal cancer; Renal cell carcinoma; Prostate cancer; Bladder cancer; Acute myeloid leukemia; Small cell lung cancer; Non-small cell lung cancer; Breast cancer; Hepatocellular carcinoma; Gastric cancer

References:
- Luch A. Nature and nurture - lessons from chemical carcinogenesis. Nat Rev Cancer 5:113-25 (2005) doi:10.1038/nrc1546
- Hecht SS. Tobacco carcinogens, their biomarkers and tobacco-induced cancer. Nat Rev Cancer 3:733-44 (2003) doi:10.1038/nrc1190
- Oliveira PA et al. Chemical carcinogenesis. An Acad Bras Cienc 79:593-616 (2007) doi:10.1590/S0001-37652007000400004
- Wogan GN et al. Environmental and chemical carcinogenesis. Semin Cancer Biol 14:473-86 (2004) doi:10.1016/j.semcancer.2004.06.010
- Hang B. Formation and repair of tobacco carcinogen-derived bulky DNA adducts. J Nucleic Acids 2010:709521 (2010) doi:10.4061/2010/709521
- Tsuneoka Y et al. 4-aminobiphenyl-induced liver and urinary bladder DNA adduct formation in Cyp1a2(-/-) and Cyp1a2(+/+) mice. J Natl Cancer Inst 95:1227-37 (2003) doi:10.1093/jnci/djg025
- Kawanishi S et al. The role of metals in site-specific DNA damage with reference to carcinogenesis. Free Radic Biol Med 32:822-32 (2002) doi:10.1016/S0891-5849(02)00779-7
- Patterson AD et al. Xenobiotic metabolism: a view through the metabolometer. Chem Res Toxicol 23:851-60 (2010) doi:10.1021/tx100020p
- Turesky RJ et al. Formation and persistence of DNA adducts of 2-amino-3-methylimidazo[4,5-f]quinoline in the rat and nonhuman primates. Mutat Res 376:235-41 (1997) PMID:9202760
- Immonen E et al. Toxicokinetics of the food-toxin IQ in human placental perfusion is not affected by ABCG2 or xenobiotic metabolism. Placenta 31:641-8 (2010) doi:10.1016/j.placenta.2010.05.002
- Solomon MS et al. Mutational and DNA binding specificity of the carcinogen 2-amino-3, 8-dimethylimidazo[4,5-f]quinoxaline. J Biol Chem 271:18368-74 (1996) PMID:8702479
- Nauwelaers G et al. DNA adduct formation of 4-aminobiphenyl and heterocyclic aromatic amines in human hepatocytes. Chem Res Toxicol 24:913-25 (2011) doi:10.1021/tx200091y
- Title The Health Consequences of Involuntary Exposure to Tobacco Smoke: A Report of the Surgeon General. The Health Consequences of Involuntary Exposure to Tobacco Smoke: A Report of the  (2006)
- Singh R et al. The relationship between biomarkers of oxidative DNA damage, polycyclic aromatic hydrocarbon DNA adducts, antioxidant status and genetic susceptibility following exposure to environmental air pollution in humans. Mutat Res 620:83-92 (2007) doi:10.1016/j.mrfmmm.2007.02.025
- Lodovici M et al. Benzo(a)pyrene diolepoxide (BPDE)-DNA adduct levels in leukocytes of smokers in relation to polymorphism of CYP1A1, GSTM1, GSTP1, GSTT1, and mEH. Cancer Epidemiol Biomarkers Prev 13:1342-8 (2004)
- Androutsopoulos VP et al. Cytochrome P450 CYP1A1: wider roles in cancer progression and prevention. BMC Cancer 9:187 (2009) doi:10.1186/1471-2407-9-187
- Gonzalez FJ and Kimura S. Understanding the role of xenobiotic-metabolism in chemical carcinogenesis using gene knockout mice. Mutat Res 477:79-87 (2001) doi:10.1016/S0027-5107(01)00109-9
- Banoglu E. Current status of the cytosolic sulfotransferases in the metabolic activation of promutagens and procarcinogens. Curr Drug Metab 1:1-30 (2000) doi:10.2174/1389200003339234
- Lehner AF et al. Mass spectrometric analysis of 7-sulfoxymethyl-12-methylbenz[a]anthracene and related electrophilic polycyclic aromatic hydrocarbon metabolites. J Mass Spectrom 39:1366-78 (2004) doi:10.1002/jms.730
- Stiborova M et al. Oxidation of the carcinogenic non-aminoazo dye 1-phenylazo-2-hydroxy-naphthalene (Sudan I) by cytochromes P450 and peroxidases: a comparative study. Interdiscip Toxicol 2:195-200 (2009) doi:10.2478/v10102-009-0017-z
- Maanen MJ et al. Chemistry, pharmacology and pharmacokinetics of N,N',N" -triethylenethiophosphoramide (ThioTEPA). Cancer Treat Rev 26:257-68 (2000) doi:10.1053/ctrv.2000.0170
- Hoes I et al. Comparison between capillary and nano liquid chromatography-electrospray mass spectrometry for the analysis of minor DNA-melphalan adducts. J Chromatogr B Biomed Sci Appl 748:197-212 (2000) doi:10.1016/S0378-4347(00)00400-X
- Lee JC et al. Oxidative stress and metal carcinogenesis. Free Radic Biol Med 53:742-57 (2012) doi:10.1016/j.freeradbiomed.2012.06.002
- Wild CP and Turner PC. The toxicology of aflatoxins as a basis for public health decisions. Mutagenesis 17:471-81 (2002) doi:10.1093/mutage/17.6.471
- Kobertz WR et al. An intercalation inhibitor altering the target selectivity of DNA damaging agents: synthesis of site-specific aflatoxin B1 adducts in a p53 mutational hotspot. Proc Natl Acad Sci U S A 94:9579-84 (1997) PMID:9275165
- Bailey EA et al. A viral genome containing an unstable aflatoxin B1-N7-guanine DNA adduct situated at a unique site. Nucleic Acids Res 24:2821-8 (1996) PMID:8759017
- Chiang HC et al. Metabolic effects of CYP2A6 and CYP2A13 on 4-(methylnitrosamino)-1-(3-pyridyl)-1-butanone (NNK)-induced gene mutation--a mammalian cell-based mutagenesis approach. Toxicol Appl Pharmacol 253:145-52 (2011) doi:10.1016/j.taap.2011.03.022
- Bhat SH et al. A new liquid chromatography/mass spectrometry method for 4-(methylnitrosamino)-1-(3-pyridyl)-1-butanol (NNAL) in urine. Rapid Commun Mass Spectrom 25:115-21 (2011) doi:10.1002/rcm.4824
- Maertens LA et al. Formation and distribution of NNK metabolites in an isolated perfused rat lung. Drug Metab Dispos 38:752-60 (2010) doi:10.1124/dmd.109.031492
- Lee VM et al. An evaluation of the roles of metabolic denitrosation and alpha-hydroxylation in the hepatotoxicity of N-Nitrosodimethylamine. Chem Res Toxicol 9:1319-24 (1996) PMID:8951235
- Swenberg JA et al. Endogenous versus exogenous DNA adducts: their role in carcinogenesis, epidemiology, and risk assessment. Toxicol Sci 120 Suppl 1:S130-45 (2011) doi:10.1093/toxsci/kfq371
- Yang Y et al. Immunohistochemical detection of 1,N(6)-ethenodeoxyadenosine, a promutagenic DNA adduct, in liver of rats exposed to vinyl chloride or an iron overload. Carcinogenesis 21:777-81 (2000) doi:10.1093/carcin/21.4.777
- Bartsch H and Nair J. Oxidative stress and lipid peroxidation-derived DNA-lesions in inflammation driven carcinogenesis. Cancer Detect Prev 28:385-91 (2004) doi:10.1016/j.cdp.2004.07.004
- Kehe K and Szinicz L. Medical aspects of sulphur mustard poisoning. Toxicology 214:198-209 (2005) doi:10.1016/j.tox.2005.06.014
- Matijasevic Z and Volkert MR. Base excision repair sensitizes cells to sulfur mustard and chloroethyl ethyl sulfide. DNA Repair (Amst) 6:733-41 (2007) doi:10.1016/j.dnarep.2006.12.014
